MNXR170276: Delta(4)-3-oxosteroid 5beta-reductase

Reaction: NADP(+) (MNXM5) + a 3-oxo-5beta-steroid (MNXM725952) = a 3-oxo-Delta(4)-steroid (MNXM735199) + NADPH (MNXM738702)
Not balanced or not checked.
Compounds:
- NADP(+) (MNXM5; chebi:58349), C21H25N7O17P3, charge -3, SMILES NC(=O)C1=CC=C[N+]([C@@H]2O[C@H](COP(=O)([O-])OP(=O)([O-])OC[C@H]3O[C@@H](N4C=NC5=C4N=CN=C5N)[C@H](OP(=O)([O-])[O-])[C@@H]3O)[C@@H](O)[C@H]2O)=C1
- a 3-oxo-5beta-steroid (MNXM725952; chebi:1624), C19H29O*, charge 0, SMILES [*]C1CCC2C3CC[C@@H]4CC(=O)CCC4(C)C3CCC12C
- a 3-oxo-Delta(4)-steroid (MNXM735199; chebi:47909), C19H27O*, charge 0, SMILES [*]C1CCC2C3CCC4=CC(=O)CCC4(C)C3CCC12C
- NADPH (MNXM738702; chebi:57783), C21H26N7O17P3, charge -4, SMILES NC(=O)C1=CN([C@@H]2O[C@H](COP(=O)([O-])OP(=O)([O-])OC[C@H]3O[C@@H](N4C=NC5=C4N=CN=C5N)[C@H](OP(=O)([O-])[O-])[C@@H]3O)[C@@H](O)[C@H]2O)C=CC1
EC numbers: 1.3.1.3 (Delta(4)-3-oxosteroid 5beta-reductase)

The same reaction in each source database:
- MetaCyc RXN-23672: a 3-oxo-5beta-steroid + NADP+ <= a 3-oxo-Delta4-steroid + NADPH + H+
- Rhea 54412: a 3-oxo-5beta-steroid + NADP(+) = a 3-oxo-Delta(4)-steroid + NADPH + H(+)
